# FOXP1 (forkhead box P1)

Organism: Homo sapiens
Source: OmniPath curated transcription factor targets

Targets, with the resources that list them (7):
- CSF1R (colony stimulating factor 1 receptor): CollecTRI, DoRothEA, DoRothEA-A, PAZAR, SIGNOR, TFe; PMID 15286807
- HIP1R (huntingtin interacting protein 1 related): CollecTRI, DoRothEA, ExTRI, SIGNOR, TRRUST; PMID 23884370
- IL2 (interleukin 2): CollecTRI, DoRothEA, DoRothEA-A, JASPAR, PAZAR, TFe; PMID 12692134
- KLK3 (kallikrein related peptidase 3): CollecTRI, DoRothEA, ExTRI, SIGNOR, TFe, TRRUST; PMID 18640093
- PITX3 (paired like homeodomain 3): CollecTRI, DoRothEA, ExTRI, PAZAR, SIGNOR; PMID 20175877
- RAG1 (recombination activating 1): CollecTRI, DoRothEA, PAZAR, Pavlidis2021, TRRUST; PMID 21655267
- SEMA5B (semaphorin 5B): CollecTRI, SIGNOR; PMID 24023716
